MNXR186373: carnosic acid synthase

Reaction: carnosate + 3 Flavin + 4 H2O = 3 Reduced flavin + 3 O2 + 11-hydroxyferruginol
Not balanced or not checked.
Compounds:
- carnosate (MNXM726161; chebi:138943), C20H27O4, charge -1, SMILES CC(C)C1=CC2=C(C(O)=C1O)[C@@]1(C(=O)[O-])CCCC(C)(C)[C@@H]1CC2
- Flavin (MNXM729101; seedM:cpd11630), C12H9N4O2*, charge 0, SMILES [*]N1C2=CC(C)=C(C)C=C2N=C2C(=O)NC(=O)N=C21
- H2O (WATER; mnx:WATER), H2O, charge 0, SMILES [H]O[H]
- Reduced flavin (MNXM728242; seedM:cpd21035), C12H11N4O2*, charge 0, SMILES [*]N1C2=CC(C)=C(C)C=C2NC2C(=O)NC(=O)N=C21
- O2 (MNXM735438; chebi:15379), O2, charge 0, SMILES O=O
- 11-hydroxyferruginol (MNXM745645; chebi:138942), C20H30O2, charge 0, SMILES CC(C)C1=C(O)C(O)=C2C(=C1)CC[C@H]1C(C)(C)CCC[C@]21C
EC numbers: 1.14.14.61 (carnosic acid synthase)

The same reaction in each source database:
- ModelSEED rxn45577: 3 O2 + 3 Reduced flavin + 11-hydroxyferruginol = 4 H2O + 4 H+ + 3 Flavin + 11,12-dihydroxyabieta-8,11,13-trien-20-oate
